MRI1 (Homo sapiens): relations recorded in Comparative Toxicogenomics Database

MRI1 is affected by 2,2',4,4'-Tetrabromodiphenyl ether [PMID 31675489]; 2,4,6-tribromophenol [PMID 31675489]; 3,3',5,5'-tetrabromobisphenol A [PMID 31675489]; 5-aza-2'-deoxycytidine [PMID 23300844]; Copper [PMID 20971185]; N(alpha)-methyl-L-tryptophan [PMID 31054353]; bisphenol A [PMID 31675489, 33376534]; cadmium dichloride [PMID 26472689]; cisplatin [PMID 23300844, 27392435]; copper(II) sulfate [PMID 19549813]; cyclosporin A [PMID 25562108]; doxorubicin [PMID 29803840]; ivermectin [PMID 32959892]; nickel sulfate [PMID 22714537]; quercetin [PMID 21632981]; sodium arsenite [PMID 34032870]; sunitinib [PMID 31533062]; temozolomide [PMID 31758290]; testosterone [PMID 33359661]; valproic acid [PMID 25979313, 29154799].